Organism: Danio rerio
EC: 3.2.2.-
Specific function: Catalyzes the cleavage of the N-glycosidic bond of deoxyribonucleoside 5'-monophosphates to yield deoxyribose 5-phosphate and a purine or pyrimidine base. Deoxyribonucleoside 5'-monophosphates containing purine bases are preferred to those containing pyrimidine bases.
Domains: Nuc_deoxyrib_tr (PF05014)

## Reactions
A deoxyribonucleoside 5'-monophosphate + H(2)0 = Deoxyribose 5-monophosphate + a purine or pyrimidine base (experimental data)

## Associated metabolites
2-Deoxy-D-ribose

## Gene Ontology
Biological process: nucleotide metabolic process; positive regulation of cell growth; deoxyribonucleoside monophosphate catabolic process; nucleoside metabolic process
Cellular component: cytoplasm; nucleus
Molecular function: deoxyribonucleoside 5'-monophosphate N-glycosidase activity

## References
PMID 23594743

Protein: 2'-deoxynucleoside 5'-phosphate N-hydrolase 1 (gene DNPH1, UniProt B8A556, HMDBP12276)